Reaction: an arylamine (MNXM10743) + acetyl-CoA (MNXM1104266) = CoA (MNXM727276) + an N-acetylarylamine (MNXM735450)
Not balanced or not checked.

The same reaction in each source database:
- MetaCyc: an arylamine + acetyl-CoA => an N-acetylarylamine + coenzyme A

Names: arylamine N-acetyltransferase
EC numbers: 2.3.1.5 (arylamine N-acetyltransferase)
Source identifiers: MetaCyc ARYLAMINE-N-ACETYLTRANSFERASE-RXN
MetaNetX MNXR115716
